MNXR199581: reaction in the MetaNetX namespace

Reaction: diphosphate + (D-valyl)adenylate = H(+) + ATP + D-valine
Mass and charge balanced.

The same reaction in each source database:
- MetaCyc RXN-22844: D-valine + ATP + H+ => (D-valyl)adenylate + diphosphate
